Pathway figure: Core mechanisms by which short-chain fatty acids (SCFAs) and succinate mediate opposing effects in Colitis-associated colorectal cancer (CAC)
Paper: Gut microbial metabolites in inflammation-associated colorectal cancer: mechanisms and therapeutic implications. Yafang Li, et al. Front Microbiol. 2026 May 01;17(NA). PMC13176243, F1
Text mining of the figure suggests these Homo sapiens genes: STAT6, NLRP3, NQO1, ARG1, SUCNR1, LDHA

Caption: Core mechanisms by which short-chain fatty acids (SCFAs) and succinate mediate opposing effects in Colitis-associated colorectal cancer (CAC). (A) The inhibitory role of SCFAs, which are primarily produced by Bifidobacterium and Faecalibacterium prausnitzii. SCFAs act on intestinal epithelial cells via G-protein-coupled receptor 109A (GPR109A) and G-protein-coupled receptor 43 (GPR43) to activate protein kinase C (PKC)/nuclear factor erythroid 2-related factor 2 (Nrf2)-mediated antioxidant responses, including heme oxygenase-1 (HO-1) and NAD(P)H:quinone oxidoreductase 1 (NQO1), thereby reducing reactive oxygen species (ROS); concurrently, they promote the production of anti-inflammatory interleukin-10 (IL-10) through Wnt/β-catenin signaling pathway and facilitate the polarization of anti-inflammatory M2 macrophages via the signal transducer and activator of transcription 6 (STAT6)/peroxisome proliferator-activated receptor γ (PPAR-γ) pathway. In addition, independently of these receptors, SCFAs promote the generation of inducible regulatory T cells (Tregs) by inhibiting histone deacetylase (HDAC) signaling, and suppress NOD-like receptor family pyrin domain containing 3 (NLRP3) inflammasome activation as well as the secretion of pro-inflammatory interleukin-1β (IL-1β) and interleukin-18 (IL-18). Collectively, these actions alleviate colitis and inhibit the development of CAC. (B) In contrast, succinate derived from Bacteroides and Firmicutes activates succinate receptor 1 (SUCNR1), which triggers the NLRP3 inflammasome and IκB kinase (IKK) pathways, leading to the production of pro-inflammatory cytokines such as IL-1β, IL-18, interleukin-6 (IL-6), and tumor necrosis factor-α (TNF-α). Furthermore, succinate promotes tumor progression during CAC development by upregulating the expression of vascular endothelial growth factor (VEGF), zinc finger transcription factor SNAIL (SNAIL), and lactate dehydrogenase A (LDHA), thereby facilitating angiogenesis, epithelial–mesenchymal transition, and metabolic reprogramming. Created with Adobe Illustrator
